Regulator: RASSF1
Type: protein
Organism: Homo sapiens
Identifier: Q9NS23
Protein name: Ras association domain-containing protein 1

Targets:
- RASSF1 up-regulates the activity of STK3 by binding. PMID 22195963
- RASSF1 up-regulates STK3 by binding. PMID 21808241
- RASSF1 up-regulates STK3/4 (protein family) by binding. PMID 21808241
- RASSF1 up-regulates STK4 by binding. PMID 22683405, PMID 21808241
- RASSF1 represses the expression of CCND1 by post transcriptional regulation (indirect). PMID 12024041